CA8 protein (gene CA8, UniProt A4IFV2, BMDBP02486)

Organism: Bos taurus
Type: enzyme
General function: Inorganic ion transport and metabolism

Associated metabolites
Zinc